Reaction class: C1a-C2a:*-*:C2c-C2y; C1b-C1x:O2b+*-*+C1y:C2b-C1y; C2b-C1x:*-*:C1b+C2c-C1x+C1z; C2b-C1y:*-C1x:C1b+C2c-C1x+C1d; C2b-C1y:*-C1z:C1b+C2c-C1x+C2y; C2c-C1d:*-O1a:C1a+C1a+C2b-C1a+C1a+C1y; C2c-C1z:*-C1y:C1a+C1b+C2b-C1a+C1x+C1x
KEGG reaction class RC02558 (atom-type changes at the reaction centre, the different atoms and the matched atoms)

## Substrate-product pairs
trans,trans-Farnesyl diphosphate / beta-Eudesmol

## Reactions
trans,trans-Farnesyl diphosphate + H2O <=> beta-Eudesmol + Diphosphate (R09526)
